Regulator: NPEPPS
Type: protein
Organism: Homo sapiens
Identifier: P55786
Protein name: Puromycin-sensitive aminopeptidase

Targets:
NPEPPS up-regulates the quantity of peptide antigen (small molecule) by chemical modification. PMID 11062501
NPEPPS down-regulates the quantity of oligopeptide (small molecule) by chemical modification. PMID 11062501